# CCL5
Type: protein
Organism: Homo sapiens
Identifier: P13501
Protein name: C-C motif chemokine 5

Curated causal relations that act on it:
FOXP3 (Forkhead box protein P3) increases the expression of CCL5 by transcriptional regulation.
  Evidence (PMID 38339310; Homo sapiens, pancreatic cancer cell): Given its role as a potent chemoattractant for T cells, CCL5 can be utilized to attract Tregs to malignant epithelial cells. Wang et al. demonstrated that Forkheadbox protein 3 (FOXP3), a key transcription factor for Tregs, was highly ex- pressed in pancreatic cancer cell lines, which, in turn, upregulated CCL5 expression

maraviroc (chemical) down-regulates CCL5 by chemical inhibition.
  Evidence (Other; Homo sapiens; Selleck)

IRX2 (Iroquois-class homeodomain protein IRX-2) represses the expression of CCL5 by transcriptional regulation (indirect).
  Evidence (PMID 26560478; Homo sapiens, Hs-578T cell): Our results imply that the IRX2 transcription factor might represent a novel metastasis associated protein that acts as a negative regulator of cellular motility and as a repressor of chemokine expression.